Enterobacterial common antigen biosynthesis: steps and enzymes across species

Class: Bacterial outer membrane biogenesis. Curated in 64 organisms.

Members:
- UDP-N-acetyl-D-mannosaminuronic acid transferase (EC 2.4.1.180), 62 proteins: UDP-N-acetyl-alpha-D-mannosaminouronate + N-acetyl-alpha-D-glucosaminyl-di-trans,octa-cis-undecaprenyl diphosphate = beta-D-ManNAcA-(1->4)-alpha-D-GlcNAc-di-trans,octa-cis-undecaprenyl diphosphate + UDP + H(+)
- TDP-N-acetylfucosamine:lipid II N-acetylfucosaminyltransferase (EC 2.4.1.325), 58 proteins: beta-D-ManNAcA-(1->4)-alpha-D-GlcNAc-di-trans,octa-cis-undecaprenyl diphosphate + dTDP-4-acetamido-4,6-dideoxy-alpha-D-galactose = alpha-D-FucNAc4-(1->4)-beta-D-ManNAcA-(1->4)-D-GlcNAc-undecaprenyl diphosphate + dTDP + H(+)
- Probable ECA polymerase, 58 proteins
- Undecaprenyl-phosphate alpha-N-acetylglucosaminyl 1-phosphate transferase (EC 2.7.8.33), 7 proteins: di-trans,octa-cis-undecaprenyl phosphate + UDP-N-acetyl-alpha-D-glucosamine = N-acetyl-alpha-D-glucosaminyl-di-trans,octa-cis-undecaprenyl diphosphate + UMP
- UDP-N-acetyl-D-mannosamine dehydrogenase (EC 1.1.1.336), 6 proteins: UDP-N-acetyl-alpha-D-mannosamine + 2 NAD(+) + H2O = UDP-N-acetyl-alpha-D-mannosaminouronate + 2 NADH + 3 H(+)
- UDP-N-acetylglucosamine 2-epimerase (EC 5.1.3.14), 5 proteins: UDP-N-acetyl-alpha-D-glucosamine = UDP-N-acetyl-alpha-D-mannosamine
- ECA polysaccharide chain length modulation protein, 4 proteins
- Glucose-1-phosphate thymidylyltransferase 2 (EC 2.7.7.24), 2 proteins: dTTP + alpha-D-glucose 1-phosphate + H(+) = dTDP-alpha-D-glucose + diphosphate
- dTDP-fucosamine acetyltransferase (EC 2.3.1.210), 2 proteins: dTDP-4-amino-4,6-dideoxy-alpha-D-galactose + acetyl-CoA = dTDP-4-acetamido-4,6-dideoxy-alpha-D-galactose + CoA + H(+)
- Lipid III flippase, 2 proteins
- dTDP-glucose 4,6-dehydratase 2 (EC 4.2.1.46), 1 protein: dTDP-alpha-D-glucose = dTDP-4-dehydro-6-deoxy-alpha-D-glucose + H2O
- dTDP-4-amino-4,6-dideoxygalactose transaminase (EC 2.6.1.59), 1 protein: dTDP-4-amino-4,6-dideoxy-alpha-D-galactose + 2-oxoglutarate = dTDP-4-dehydro-6-deoxy-alpha-D-glucose + L-glutamate
- O-acetyltransferase WecH (EC 2.3.1.-), 1 protein
